RSV binding and triggering of cellular responses
Immune Responses and Disease Enhancement during Respiratory Syncytial Virus Infection. Peter J. M. Openshaw, et al. Clin Microbiol Rev. 2005 Jul;18(3):541-555. PMC1195968, F1

RSV binding and triggering of cellular responses. RSV is bound by surface glycosaminoglycans, and the F protein binds to TLR4, while G glycoprotein (virus associated or secreted) binds fractalkine receptor CX3CR1. The interaction with TLR4 leads to upregulation of NF-κB via MyD88. RSV upregulates NF-κB via IκB and STAT1 and -3 via reactive oxygen species (ROS), and RSV RNA activates protein kinase R. Viral NS proteins inhibit the interferon response factor (IRF3) pathway.

Automatic matches of the figure's words to Homo sapiens gene names (unchecked): IRF3, TLR4, MYD88
Automatic matches of the figure's words to Mus musculus gene names (unchecked): Irf3, Tlr4, Myd88, 106821731
